Relations of Homo sapiens CASC22 in Comparative Toxicogenomics Database, through Pathway Commons

CASC22 is affected by sodium arsenite [PMID 29301061].